RASSF6
Organism: Homo sapiens
Identifier: Q6ZTQ3
Protein name: Ras association domain-containing protein 6

Regulation collected from pathway and interaction resources:
- AR (Androgen receptor) regulates transcription of RASSF6 [HTRIdb; PMID 20610535]
- FOXP3 (Forkhead box protein P3) regulates transcription of RASSF6 [HTRIdb; PMID 20554955]
- hsa-miR-181a-5p targets the mRNA of RASSF6 [miRTarBase; PMID 28043911]
- Binding partners, no direction known: STK4 [HINT, IntAct; PMID 20920251, 24366813, 33961781, 35271311]

Intercellular roles and location: intracellular